Organism: Homo sapiens

Regulation collected from pathway and interaction resources:
- TP53 (Cellular tumor antigen p53) represses transcription of [this gene product] [TransmiR; PMID 27994142]

Target: hsa-miR-504-3p
Identifier: MIMAT0026612